Relations of Homo sapiens MIR3529 in Comparative Toxicogenomics Database, through Pathway Commons

MIR3529 is affected by (-)-citrinin [PMID 30428381]; beryllium sulfate [PMID 33197057]; decabromodiphenyl ether [PMID 34166751]; ochratoxin A [PMID 30428381].